MNXR143867: quercetin-3-O-glucosyltransferase

Reaction: UDP + quercetin 3,4'-di-O-beta-D-glucoside = quercetin 4'-O-beta-D-glucoside + UDP-alpha-D-glucose
Mass and charge balanced.
Compounds:
- UDP (MNXM1102128; chebi:58223), C9H11N2O12P2, charge -3, SMILES O=C1C=CN([C@@H]2O[C@H](COP(=O)([O-])OP(=O)([O-])[O-])[C@@H](O)[C@H]2O)C(=O)N1
- quercetin 3,4'-di-O-beta-D-glucoside (MNXM1370966; chebi:131498), C27H30O17, charge 0, SMILES O=C1C(O[C@@H]2O[C@H](CO)[C@@H](O)[C@H](O)[C@H]2O)=C(C2=CC(O)=C(O[C@@H]3O[C@H](CO)[C@@H](O)[C@H](O)[C@H]3O)C=C2)OC2=CC(O)=CC(O)=C12
- quercetin 4'-O-beta-D-glucoside (MNXM12838; chebi:187902), C21H19O12, charge -1, SMILES O=C1C(O)=C(C2=CC(O)=C(O[C@@H]3O[C@H](CO)[C@@H](O)[C@H](O)[C@H]3O)C=C2)OC2=C1C(O)=CC([O-])=C2
- UDP-alpha-D-glucose (MNXM1364019; chebi:58885), C15H22N2O17P2, charge -2, SMILES O=C1C=CN([C@@H]2O[C@H](COP(=O)([O-])OP(=O)([O-])O[C@H]3O[C@H](CO)[C@@H](O)[C@H](O)[C@H]3O)[C@@H](O)[C@H]2O)C(=O)N1
EC numbers: 2.4.1

The same reaction in each source database:
- MetaCyc RXN-13765 (quercetin-3-O-glucosyltransferase): UDP-alpha-D-glucose + quercetin 4'-O-beta-D-glucoside => quercetin 3,4'-O-diglucoside + UDP
- ModelSEED rxn43496 (quercetin-3-O-glucosyltransferase): UDP-glucose + quercetin 4'-O-glucoside = UDP + quercetin 3,4'-O-diglucoside
